hypothetical protein (PA4882)

Organism: Pseudomonas aeruginosa PAO1
Location: Unknown
General function: oxidation-reduction process
Specific function: electron carrier activity

Gene Ontology
Function: electron carrier activity
Process: oxidation-reduction process